unm_m590 (ZFIN:ZDB-GENE-070117-133)
Organism: Danio rerio
Type: Gene Ontology causal activity model

Annotated activities:
- ZDB-GENE-070117-133 acts causally upstream of or within ventricular system development [mutant phenotype: PMID 9007242]
- ZDB-GENE-070117-133 acts causally upstream of or within central nervous system maturation [mutant phenotype: PMID 9007242]